Li2019 - In Silico mechanistic model for proarrhythmia risk prediction under the CiPA initiative (BioModels MODEL2111260002)

The International Council on Harmonization (ICH) S7B and E14 regulatory guidelines are sensitive but not specific for predicting which drugs are pro‐arrhythmic. In response, the Comprehensive In Vitro Proarrhythmia Assay (CiPA) was proposed that integrates multi‐ion channel pharmacology data in vitro into a human cardiomyocyte model in silico for proarrhythmia risk assessment. Previously, we reported the model optimization and proarrhythmia metric selection based on CiPA training drugs. In this study, we report the application of the prespecified model and metric to independent CiPA validation drugs. Over two validation datasets, the CiPA model performance meets all pre‐specified measures for ranking and classifying validation drugs, and outperforms alternatives, despite some in vitro data differences between the two datasets due to different experimental conditions and quality control procedures. This suggests that the current CiPA model/metric may be fit for regulatory use, and standardization of experimental protocols and quality control criteria could increase the model prediction accuracy even further.
Publication: Assessment of an In Silico Mechanistic Model for Proarrhythmia Risk Prediction Under the CiPA Initiative. | Li Z, Ridder BJ, Han X, Wu WW, Sheng J, Tran PN, Wu M, Randolph A, Johnstone RH, Mirams GR, Kuryshev Y, Kramer J, Wu C, Crumb WJ Jr, Strauss DG | Clinical pharmacology and therapeutics , 2/ 2019 , Volume 105 , Issue 2 , pages: 466-475 , PubMed ID: 30151907 | Division of Applied Regulatory Science, Office of Clinical Pharmacology, Office of Translational Sciences, Center for Drug Evaluation and Research, U.S. Food and Drug Administration, Silver Spring, Maryland, USA. | The International Council on Harmonization (ICH) S7B and E14 regulatory guidelines are sensitive but not specific for predicting which drugs are pro-arrhythmic. In response, the Comprehensive In Vitro Proarrhythmia Assay (CiPA) was proposed that integrates multi-ion channel pharmacology data in vitro into a human cardiomyocyte model in silico for proarrhythmia risk assessment. Previously, we reported the model optimization and proarrhythmia metric selection based on CiPA training drugs. In this study, we report the application of the prespecified model and metric to independent CiPA validation drugs. Over two validation datasets, the CiPA model performance meets all pre-specified measures for ranking and classifying validation drugs, and outperforms alternatives, despite some in vitro data differences between the two datasets due to different experimental conditions and quality control procedures. This suggests that the current CiPA model/metric may be fit for regulatory use, and standardization of experimental protocols and quality control criteria could increase the model prediction accuracy even further.

Format: R